PRDX6: pathway-derived functional interactions
Reactome functional interaction network. Organism: Homo sapiens.

- PRDX6 is functionally linked, without direction, to [same complex] GSTP1.